Pathway figure: The regulation of clot formation (colored entities)
Paper: The Pathogenesis of Sepsis. Deborah J. Stearns-Kurosawa, et al. Annu Rev Pathol. ;6:19-48. PMC3684427, F5
Candidate Homo sapiens genes, from OCR of the figure and alias matching: TFPI, TF, APC

Caption: The regulation of clot formation (colored entities). Steps discussed in previous figures are in gray. Regulation checkpoints during coagulation include tissue factor (TF), Factors VIIIa and Va, and Factor Xa. If these are inhibited, then thrombin production essentially stops. Tissue factor pathway inhibitor (TFPI) blocks the TF pathway. The protein C pathway blocks Factors VIIIa and Va. This pathway creates the activated protein C (APC) enzyme by the combined contributions of the endothelial protein C receptor (EPCR), thrombin, and thrombomodulin (TM) on cell surfaces. With the help of protein S (PS), APC cleaves the VIIIa and Va cofactors, which slows clotting by orders of magnitude. The drug Xigris® is recombinant human APC and is effective in patients with severe sepsis. Antithrombin is the natural inhibitor of several coagulation enzymes, including Factors IXa and Xa and thrombin. Its activity is accelerated by heparin and becomes specific for Factor Xa with low-molecular-weight (LMW) heparin. Hirudin is derived from leeches and inhibits only thrombin. Dysfunctional coagulation is common in sepsis patients, and the challenge is to prevent clot formation without increasing the risk of bleeding. Abbreviations: FDP, fibrin degradation product; PAR, protease-activated receptor; TAT, thrombin-antithrombin complex.
